Curated chemical-gene interactions, Comparative Toxicogenomics Database
Organism: organism not stated

The compound binds to protein:
- INS (PMID 2649638)

Compound: diaqua(disalicylaldehyde ethylenediamine)chromium(III) (MeSH C477054)
